Pathway figure: Hypothesis for what occurs during a pathogenic interaction with Hh signaling
Paper: The Hedgehog Signaling Pathway Emerges as a Pathogenic Target. Margery G. Smelkinson. J Dev Biol. 2017 Dec;5(4):14. PMC5713906, F3

Caption: Hypothesis for what occurs during a pathogenic interaction with Hh signaling. Pathogens that cause damage to the host tissue promote activation of Hh signaling due to the key roles it plays in repair processes and immunity (green boxes). If not regulated properly, these cellular processes can cause fibrosis and an imbalanced immune response, respectively (red boxes). Pathogens, such as Influenza, EBV, HBC, HCV, HIV, and H.p., have been shown to directly modulate pathway activity once signaling is activated and may do so in order to exacerbate or restrain these detrimental outcomes.
